Cracr2b (MGI:MGI:2446129)
GO-CAM causal activity model. Organism: Mus musculus.

Annotated activities:
- Cracr2b has no recorded molecular function [no data found: GO_REF:0000015]
- Cracr2b acts causally upstream of or within biological_process [no data found: GO_REF:0000015]
Other statements:
- Cracr2b (located in cellular_component) [no data found: GO_REF:0000015]